Possible Homo sapiens genes, matched automatically to the figure's text: CCND1, CDK4, MTOR

Caption: The crosstalk between estrogen receptor and growth factor receptor intracellular signaling pathways. Growth factor receptors (GFRs) activate the downstream PI3K/AKT/mTOR signaling pathway and the Cyclin D1/CDK4/6 complex, while the ER-E2 complex has the same effect[]. The Cyclin D1/CDK4/6 complex drives cell proliferation by inducing Rb phosphorylation and promotes cell cycle from G1 phase to S phase in the nucleus[]. Targeted agents against the CDK4/6 pathway and the PI3K/AKT/mTOR pathway can trigger cell cycle arrest and control tumor progression. ER: Estrogen receptor; GFR: Growth factor receptor; CDK4/6: Cyclin-dependent kinase; PI3K: Phosphatidylinositol 3-kinase; PIP2: Phosphatidylinositol 4,5-biphosphate; PIP3: Phosphatidylinositol triphosphate; mTOR: Mammalian target of rapamycin; Rb: Retinoblastoma protein.
Paper: Neoadjuvant endocrine therapy: A potential strategy for ER-positive breast cancer. Li-Tong Yao, et al. World J Clin Cases. 2019 Aug 6;7(15):1937-1953. PMC6695538, F1
Pathway figure: The crosstalk between estrogen receptor and growth factor receptor intracellular signaling pathways
